MNXR154968: Facilitated Diffusion Through Uniport Oct2 into Extracellular Space

Reaction: (S)-salsolinol (MNXM9366) [side 1] = (S)-salsolinol (MNXM9366) [side 2]
Mass and charge balanced. Transport between compartments.
Compounds:
- (S)-salsolinol (MNXM9366; chebi:113), C10H13NO2, charge 0, SMILES C[C@@H]1NCCC2=C1C=C(O)C(O)=C2

The same reaction in each source database:
- BiGG C09642te (Facilitated Diffusion Through Uniport Oct2 into Extracellular Space): (-)-Salsolinol [extracellular] = (-)-Salsolinol [cytosol]
- BiGG EX_C09642_e (Exchange of (-)-Salsolinol): (-)-Salsolinol [model boundary] = (-)-Salsolinol [extracellular]
- VMH C09642te: (-)-Salsolinol [cytosol] => (-)-Salsolinol [extracellular]
